TGL2, Tgl2p (Saccharomyces cerevisiae S288c)

Lipid-related gene in the LIPID MAPS Proteome Database (LMP007384). Gene ID 851628. UniProt P54857.

Synonyms: -
Alternate names: Tgl2p
EC Number: 3.1.1.3
Biophysicochemical Properties: pH dependence: Optimum pH is 8.0.;
Catalytic Activity: Triacylglycerol + H(2)O = diacylglycerol + a carboxylate.
Function: Lipolytic activity towards triacylglycerols and diacylglycerols with short-chain fatty acids.
KEGG pathways: Glycerolipid metabolism; Metabolic pathways
BioCyc pathways: triacylglycerol degradation
GO function: triglyceride lipase activity (IDA)
GO process: GPI anchor metabolic process (IEA); intracellular protein transport (IEA); triglyceride catabolic process (IMP)
GO component: mitochondrion (IDA)
Domains: Alpha/Beta hydrolase fold; GPI inositol-deacylase PGAP1-like